Pathway figure: Biosynthetic pathway of ergothioneine in eukaryotes
Paper: CRISPR/Cas9-based iterative multi-copy integration for improved metabolite yields in Saccharomyces cerevisiae. Ximei Chen, et al. Synth Syst Biotechnol. 2025 Jun;10(2). PMC11946509, F2

Caption: The biosynthetic pathway of ergothioneine in eukaryotes.Ergothioneine biosynthesis in eukaryotes involves two key enzymes, Egt1 and Egt2. Egt1, with methyltransferase and 5-histidylcysteine sulfoxide synthase activities, catalyzes the conversion of deacetylcysteine to its sulfoxide and methylates either cysteine or histidine, resulting the formation of deacetylcysteine. Egt2, a hercynylcysteine S-oxide lyase, completes the process by forming ergothioneine after C–S bond formation
